MAS1L (MAS1 oncogene-like)
Signalling relations curated in SPIKE. Organism: Homo sapiens.

Member of: Rhodopsin-delta (family)